# SahR - Rhodospirillales

Organism: Rhodospirillales
Source: RegPrecise 3
Regulator type: Transcription factor
Regulation mode: repressor
Genomes: Gluconacetobacter diazotrophicus PAl 5 (3 genes); Azospirillum sp. B510 (6 genes); Rhodospirillum rubrum ATCC 11170 (5 genes); Magnetospirillum magnetotacticum MS-1 (8 genes); Magnetospirillum magneticum AMB-1 (2 genes); Granulibacter bethesdensis CGDNIH1 (4 genes); Rhodospirillum centenum SW (3 genes)
Most common sites: ACATAAAGATATCTTTATGC, ATATAAAGATATCTTTATAT, ACATAAAGATATCTTTATGT, GCATAAAGATATGTTTATAT, ACATAAAGATATCTTTATAT, ATATAAGGATGTTGTTATAT

Regulated gene orthologs, most conserved first:
- sahR (Transcriptional regulator of methionine metabolism, ArsR family): 7 of 7 genomes (Gdia_0808, AZL_009180, Rru_A1529, Magn03007315, amb0432, GbCGDNIH1_0152, RC1_2051)
- ahcY (Adenosylhomocysteinase (EC 3.3.1.1)): 6 of 7 genomes (AZL_026520, Rru_A3444, Magn03009486, amb4391, GbCGDNIH1_0064, RC1_2714)
- metF (5,10-methylenetetrahydrofolate reductase (EC 1.5.1.20)): 5 of 7 genomes (Gdia_0809, AZL_009190, Rru_A1530, Magn03007314, RC1_2050)
- metH (5-methyltetrahydrofolate--homocysteine methyltransferase (EC 2.1.1.13)): 4 of 7 genomes (AZL_009220, Rru_A1531, Magn03007313, GbCGDNIH1_0151)
- metE (5-methyltetrahydropteroyltriglutamate--homocysteine methyltransferase (EC 2.1.1.14)): 3 of 7 genomes (Gdia_0807, Rru_A1718, GbCGDNIH1_0783)

Biological process: Methionine metabolism
Effector: S-adenosylhomocysteine
Regulator family: ArsR
